A KEGG ortholog group

Name of this ortholog: WD repeat-containing protein 93
KEGG ortholog K24762
Symbol: WDR93

## Genes in model organisms
- Homo sapiens (human): WDR93
- Rattus norvegicus (rat): Wdr93
